Qingdai compound
Homo sapiens, Comparative Toxicogenomics Database, MeSH C530990

Qingdai compound results in increased expression of mRNA:
- ATF3, CCL2, CCL3, EGR1, EGR2, IL1B, PTGS2, SOCS3 (PMID 33836606)

Qingdai compound results in decreased expression of mRNA:
- MYC (PMID 9208535)

Interactions in context:
- Qingdai compound inhibits the reaction [[IL17A protein co-treated with TNF protein] results in increased expression of CCL20 mRNA] (PMID 32173427)
- Qingdai compound inhibits the reaction [[IL17A protein co-treated with TNF protein] results in increased expression of CXCL8 mRNA] (PMID 32173427)
- Qingdai compound inhibits the reaction [[IL17A protein co-treated with TNF protein] results in increased expression of IL1B mRNA] (PMID 32173427)
- Qingdai compound inhibits the reaction [[IL17A protein co-treated with TNF protein] results in increased expression of S100A9 mRNA] (PMID 32173427)
- Qingdai compound inhibits the reaction [[IL17A protein co-treated with TNF protein] results in increased expression of TNF mRNA] (PMID 32173427)
- Qingdai compound inhibits the reaction [RORC protein results in increased expression of IL17A mRNA] (PMID 32173427)
- Qingdai compound inhibits the reaction [RORC protein results in increased expression of IL17F mRNA] (PMID 32173427)
- Qingdai compound inhibits the reaction [RORC protein results in increased expression of IL22 mRNA] (PMID 32173427)
- Qingdai compound inhibits the reaction [N-Formylmethionine Leucyl-Phenylalanine results in increased phosphorylation of MAPK1 protein] (PMID 19559779)
- Qingdai compound inhibits the reaction [N-Formylmethionine Leucyl-Phenylalanine results in increased phosphorylation of MAPK3 protein] (PMID 19559779)

Effects on cell and tissue processes:
- Qingdai compound results in decreased cell population proliferation, in Human Umbilical Vein Endothelial Cells, Cells, Cultured (PMID 26341616)
- Qingdai compound results in increased negative regulation of cell population proliferation, in Skin, Keratinocytes, Cells, Cultured (PMID 32173427)
- Qingdai compound results in increased negative regulation of cell population proliferation, in Endothelial Cells, Cell Line (PMID 32173427)
- [Qingdai compound results in increased negative regulation of cytokine production involved in inflammatory response] which results in increased negative regulation of T-helper 17 type immune response, in Th17 Cells, Jurkat Cells (PMID 32173427)
- Qingdai compound results in increased negative regulation of mitotic cell cycle, in Human Umbilical Vein Endothelial Cells, Cells, Cultured (PMID 26341616)
- Qingdai compound inhibits the reaction [[N-Formylmethionine Leucyl-Phenylalanine results in increased positive regulation of release of sequestered calcium ion into cytosol] which affects the localization of Calcium], in Neutrophils (PMID 19559779)
- Qingdai compound inhibits the reaction [[N-Formylmethionine Leucyl-Phenylalanine results in increased positive regulation of superoxide anion generation] which results in increased abundance of Superoxides], in Neutrophils (PMID 19559779)
